4-(5-benzo(1,3)dioxol-5-yl-4-pyridin-2-yl-1H-imidazol-2-yl)benzamide (part 40 of 119)
Homo sapiens, Comparative Toxicogenomics Database, MeSH C459179

- [LDN 193189 co-treated with 4-(5-benzo(1,3)dioxol-5-yl-4-pyridin-2-yl-1H-imidazol-2-yl)benzamide co-treated with FGF2 protein] results in increased expression of IMPA1 protein (PMID 37664457)
- [LDN 193189 co-treated with 4-(5-benzo(1,3)dioxol-5-yl-4-pyridin-2-yl-1H-imidazol-2-yl)benzamide co-treated with FGF2 protein] results in increased expression of INA protein (PMID 37664457)
- [LDN 193189 co-treated with 4-(5-benzo(1,3)dioxol-5-yl-4-pyridin-2-yl-1H-imidazol-2-yl)benzamide co-treated with FGF2 protein] results in increased expression of IPO9 protein (PMID 37664457)
- [LDN 193189 co-treated with 4-(5-benzo(1,3)dioxol-5-yl-4-pyridin-2-yl-1H-imidazol-2-yl)benzamide co-treated with FGF2 protein] results in increased expression of IRGQ protein (PMID 37664457)
- [LDN 193189 co-treated with 4-(5-benzo(1,3)dioxol-5-yl-4-pyridin-2-yl-1H-imidazol-2-yl)benzamide co-treated with FGF2 protein] results in increased expression of ISOC1 protein (PMID 37664457)
- [LDN 193189 co-treated with 4-(5-benzo(1,3)dioxol-5-yl-4-pyridin-2-yl-1H-imidazol-2-yl)benzamide co-treated with FGF2 protein] results in increased expression of IST1 protein (PMID 37664457)
- [LDN 193189 co-treated with 4-(5-benzo(1,3)dioxol-5-yl-4-pyridin-2-yl-1H-imidazol-2-yl)benzamide co-treated with FGF2 protein] results in increased expression of ISYNA1 protein (PMID 37664457)
- [LDN 193189 co-treated with 4-(5-benzo(1,3)dioxol-5-yl-4-pyridin-2-yl-1H-imidazol-2-yl)benzamide co-treated with FGF2 protein] results in increased expression of ITGA2 protein (PMID 37664457)
- [LDN 193189 co-treated with 4-(5-benzo(1,3)dioxol-5-yl-4-pyridin-2-yl-1H-imidazol-2-yl)benzamide co-treated with FGF2 protein] results in increased expression of JPT2 protein (PMID 37664457)
- [LDN 193189 co-treated with 4-(5-benzo(1,3)dioxol-5-yl-4-pyridin-2-yl-1H-imidazol-2-yl)benzamide co-treated with FGF2 protein] results in increased expression of KHSRP protein (PMID 37664457)
- [LDN 193189 co-treated with 4-(5-benzo(1,3)dioxol-5-yl-4-pyridin-2-yl-1H-imidazol-2-yl)benzamide co-treated with FGF2 protein] results in increased expression of KIF21A protein (PMID 37664457)
- [LDN 193189 co-treated with 4-(5-benzo(1,3)dioxol-5-yl-4-pyridin-2-yl-1H-imidazol-2-yl)benzamide co-treated with FGF2 protein] results in increased expression of KIF5B protein (PMID 37664457)
- [LDN 193189 co-treated with 4-(5-benzo(1,3)dioxol-5-yl-4-pyridin-2-yl-1H-imidazol-2-yl)benzamide co-treated with FGF2 protein] results in increased expression of KYAT3 protein (PMID 37664457)
- [LDN 193189 co-treated with 4-(5-benzo(1,3)dioxol-5-yl-4-pyridin-2-yl-1H-imidazol-2-yl)benzamide co-treated with FGF2 protein] results in increased expression of LAMP2 protein (PMID 37664457)
- [LDN 193189 co-treated with 4-(5-benzo(1,3)dioxol-5-yl-4-pyridin-2-yl-1H-imidazol-2-yl)benzamide co-treated with FGF2 protein] results in increased expression of LAMTOR2 protein (PMID 37664457)
- [LDN 193189 co-treated with 4-(5-benzo(1,3)dioxol-5-yl-4-pyridin-2-yl-1H-imidazol-2-yl)benzamide co-treated with FGF2 protein] results in increased expression of LAMTOR5 protein (PMID 37664457)
- [LDN 193189 co-treated with 4-(5-benzo(1,3)dioxol-5-yl-4-pyridin-2-yl-1H-imidazol-2-yl)benzamide co-treated with FGF2 protein] results in increased expression of LANCL1 protein (PMID 37664457)
- [LDN 193189 co-treated with 4-(5-benzo(1,3)dioxol-5-yl-4-pyridin-2-yl-1H-imidazol-2-yl)benzamide co-treated with FGF2 protein] results in increased expression of LAP3 protein (PMID 37664457)
- [LDN 193189 co-treated with 4-(5-benzo(1,3)dioxol-5-yl-4-pyridin-2-yl-1H-imidazol-2-yl)benzamide co-treated with FGF2 protein] results in increased expression of LBR protein (PMID 37664457)
- [LDN 193189 co-treated with 4-(5-benzo(1,3)dioxol-5-yl-4-pyridin-2-yl-1H-imidazol-2-yl)benzamide co-treated with FGF2 protein] results in increased expression of LEO1 protein (PMID 37664457)
- [LDN 193189 co-treated with 4-(5-benzo(1,3)dioxol-5-yl-4-pyridin-2-yl-1H-imidazol-2-yl)benzamide co-treated with FGF2 protein] results in increased expression of LFNG protein (PMID 37664457)
- [LDN 193189 co-treated with 4-(5-benzo(1,3)dioxol-5-yl-4-pyridin-2-yl-1H-imidazol-2-yl)benzamide co-treated with FGF2 protein] results in increased expression of LIN28B protein (PMID 37664457)
- [LDN 193189 co-treated with 4-(5-benzo(1,3)dioxol-5-yl-4-pyridin-2-yl-1H-imidazol-2-yl)benzamide co-treated with FGF2 protein] results in increased expression of LLGL1 protein (PMID 37664457)
- [LDN 193189 co-treated with 4-(5-benzo(1,3)dioxol-5-yl-4-pyridin-2-yl-1H-imidazol-2-yl)benzamide co-treated with FGF2 protein] results in increased expression of LMAN1 protein (PMID 37664457)
- [LDN 193189 co-treated with 4-(5-benzo(1,3)dioxol-5-yl-4-pyridin-2-yl-1H-imidazol-2-yl)benzamide co-treated with FGF2 protein] results in increased expression of LMNB1 protein (PMID 37664457)
- [LDN 193189 co-treated with 4-(5-benzo(1,3)dioxol-5-yl-4-pyridin-2-yl-1H-imidazol-2-yl)benzamide co-treated with FGF2 protein] results in increased expression of LRRC40 protein (PMID 37664457)
- [LDN 193189 co-treated with 4-(5-benzo(1,3)dioxol-5-yl-4-pyridin-2-yl-1H-imidazol-2-yl)benzamide co-treated with FGF2 protein] results in increased expression of LSM2 protein (PMID 37664457)
- [LDN 193189 co-treated with 4-(5-benzo(1,3)dioxol-5-yl-4-pyridin-2-yl-1H-imidazol-2-yl)benzamide co-treated with FGF2 protein] results in increased expression of LSM4 protein (PMID 37664457)
- [LDN 193189 co-treated with 4-(5-benzo(1,3)dioxol-5-yl-4-pyridin-2-yl-1H-imidazol-2-yl)benzamide co-treated with FGF2 protein] results in increased expression of LSM7 protein (PMID 37664457)
- [LDN 193189 co-treated with 4-(5-benzo(1,3)dioxol-5-yl-4-pyridin-2-yl-1H-imidazol-2-yl)benzamide co-treated with FGF2 protein] results in increased expression of LSM8 protein (PMID 37664457)
- [LDN 193189 co-treated with 4-(5-benzo(1,3)dioxol-5-yl-4-pyridin-2-yl-1H-imidazol-2-yl)benzamide co-treated with FGF2 protein] results in increased expression of LUC7L2 protein (PMID 37664457)
- [LDN 193189 co-treated with 4-(5-benzo(1,3)dioxol-5-yl-4-pyridin-2-yl-1H-imidazol-2-yl)benzamide co-treated with FGF2 protein] results in increased expression of LUC7L3 protein (PMID 37664457)
- [LDN 193189 co-treated with 4-(5-benzo(1,3)dioxol-5-yl-4-pyridin-2-yl-1H-imidazol-2-yl)benzamide co-treated with FGF2 protein] results in increased expression of LZTFL1 protein (PMID 37664457)
- [LDN 193189 co-treated with 4-(5-benzo(1,3)dioxol-5-yl-4-pyridin-2-yl-1H-imidazol-2-yl)benzamide co-treated with FGF2 protein] results in increased expression of MACROH2A1 protein (PMID 37664457)
- [LDN 193189 co-treated with 4-(5-benzo(1,3)dioxol-5-yl-4-pyridin-2-yl-1H-imidazol-2-yl)benzamide co-treated with FGF2 protein] results in increased expression of MACROH2A2 protein (PMID 37664457)
- [LDN 193189 co-treated with 4-(5-benzo(1,3)dioxol-5-yl-4-pyridin-2-yl-1H-imidazol-2-yl)benzamide co-treated with FGF2 protein] results in increased expression of MAN2B1 protein (PMID 37664457)
- [LDN 193189 co-treated with 4-(5-benzo(1,3)dioxol-5-yl-4-pyridin-2-yl-1H-imidazol-2-yl)benzamide co-treated with FGF2 protein] results in increased expression of MAP1B protein (PMID 37664457)
- [LDN 193189 co-treated with 4-(5-benzo(1,3)dioxol-5-yl-4-pyridin-2-yl-1H-imidazol-2-yl)benzamide co-treated with FGF2 protein] results in increased expression of MAP2K2 protein (PMID 37664457)
- [LDN 193189 co-treated with 4-(5-benzo(1,3)dioxol-5-yl-4-pyridin-2-yl-1H-imidazol-2-yl)benzamide co-treated with FGF2 protein] results in increased expression of MAP2 protein (PMID 37664457)
- [LDN 193189 co-treated with 4-(5-benzo(1,3)dioxol-5-yl-4-pyridin-2-yl-1H-imidazol-2-yl)benzamide co-treated with FGF2 protein] results in increased expression of MAPK1 protein (PMID 37664457)
- [LDN 193189 co-treated with 4-(5-benzo(1,3)dioxol-5-yl-4-pyridin-2-yl-1H-imidazol-2-yl)benzamide co-treated with FGF2 protein] results in increased expression of MAPK8IP3 protein (PMID 37664457)
- [LDN 193189 co-treated with 4-(5-benzo(1,3)dioxol-5-yl-4-pyridin-2-yl-1H-imidazol-2-yl)benzamide co-treated with FGF2 protein] results in increased expression of MAPRE2 protein (PMID 37664457)
- [LDN 193189 co-treated with 4-(5-benzo(1,3)dioxol-5-yl-4-pyridin-2-yl-1H-imidazol-2-yl)benzamide co-treated with FGF2 protein] results in increased expression of MARCKSL1 protein (PMID 37664457)
- [LDN 193189 co-treated with 4-(5-benzo(1,3)dioxol-5-yl-4-pyridin-2-yl-1H-imidazol-2-yl)benzamide co-treated with FGF2 protein] results in increased expression of MARCKS protein (PMID 37664457)
- [LDN 193189 co-treated with 4-(5-benzo(1,3)dioxol-5-yl-4-pyridin-2-yl-1H-imidazol-2-yl)benzamide co-treated with FGF2 protein] results in increased expression of MAT2B protein (PMID 37664457)
- [LDN 193189 co-treated with 4-(5-benzo(1,3)dioxol-5-yl-4-pyridin-2-yl-1H-imidazol-2-yl)benzamide co-treated with FGF2 protein] results in increased expression of MDK protein (PMID 37664457)
- [LDN 193189 co-treated with 4-(5-benzo(1,3)dioxol-5-yl-4-pyridin-2-yl-1H-imidazol-2-yl)benzamide co-treated with FGF2 protein] results in increased expression of MESD protein (PMID 37664457)
- [LDN 193189 co-treated with 4-(5-benzo(1,3)dioxol-5-yl-4-pyridin-2-yl-1H-imidazol-2-yl)benzamide co-treated with FGF2 protein] results in increased expression of MEX3A protein (PMID 37664457)
- [LDN 193189 co-treated with 4-(5-benzo(1,3)dioxol-5-yl-4-pyridin-2-yl-1H-imidazol-2-yl)benzamide co-treated with FGF2 protein] results in increased expression of MFAP1 protein (PMID 37664457)
- [LDN 193189 co-treated with 4-(5-benzo(1,3)dioxol-5-yl-4-pyridin-2-yl-1H-imidazol-2-yl)benzamide co-treated with FGF2 protein] results in increased expression of MFAP2 protein (PMID 37664457)
- [LDN 193189 co-treated with 4-(5-benzo(1,3)dioxol-5-yl-4-pyridin-2-yl-1H-imidazol-2-yl)benzamide co-treated with FGF2 protein] results in increased expression of MINPP1 protein (PMID 37664457)
- [LDN 193189 co-treated with 4-(5-benzo(1,3)dioxol-5-yl-4-pyridin-2-yl-1H-imidazol-2-yl)benzamide co-treated with FGF2 protein] results in increased expression of MOGS protein (PMID 37664457)
- [LDN 193189 co-treated with 4-(5-benzo(1,3)dioxol-5-yl-4-pyridin-2-yl-1H-imidazol-2-yl)benzamide co-treated with FGF2 protein] results in increased expression of MRE11 protein (PMID 37664457)
- [LDN 193189 co-treated with 4-(5-benzo(1,3)dioxol-5-yl-4-pyridin-2-yl-1H-imidazol-2-yl)benzamide co-treated with FGF2 protein] results in increased expression of MSI1 protein (PMID 37664457)
- [LDN 193189 co-treated with 4-(5-benzo(1,3)dioxol-5-yl-4-pyridin-2-yl-1H-imidazol-2-yl)benzamide co-treated with FGF2 protein] results in increased expression of MTA1 protein (PMID 37664457)
- [LDN 193189 co-treated with 4-(5-benzo(1,3)dioxol-5-yl-4-pyridin-2-yl-1H-imidazol-2-yl)benzamide co-treated with FGF2 protein] results in increased expression of MTA2 protein (PMID 37664457)
- [LDN 193189 co-treated with 4-(5-benzo(1,3)dioxol-5-yl-4-pyridin-2-yl-1H-imidazol-2-yl)benzamide co-treated with FGF2 protein] results in increased expression of MTCH2 protein (PMID 37664457)
- [LDN 193189 co-treated with 4-(5-benzo(1,3)dioxol-5-yl-4-pyridin-2-yl-1H-imidazol-2-yl)benzamide co-treated with FGF2 protein] results in increased expression of MTPN protein (PMID 37664457)
- [LDN 193189 co-treated with 4-(5-benzo(1,3)dioxol-5-yl-4-pyridin-2-yl-1H-imidazol-2-yl)benzamide co-treated with FGF2 protein] results in increased expression of MYEF2 protein (PMID 37664457)
- [LDN 193189 co-treated with 4-(5-benzo(1,3)dioxol-5-yl-4-pyridin-2-yl-1H-imidazol-2-yl)benzamide co-treated with FGF2 protein] results in increased expression of MYO6 protein (PMID 37664457)
- [LDN 193189 co-treated with 4-(5-benzo(1,3)dioxol-5-yl-4-pyridin-2-yl-1H-imidazol-2-yl)benzamide co-treated with FGF2 protein] results in increased expression of NAP1L1 protein (PMID 37664457)
- [LDN 193189 co-treated with 4-(5-benzo(1,3)dioxol-5-yl-4-pyridin-2-yl-1H-imidazol-2-yl)benzamide co-treated with FGF2 protein] results in increased expression of NAP1L4 protein (PMID 37664457)
- [LDN 193189 co-treated with 4-(5-benzo(1,3)dioxol-5-yl-4-pyridin-2-yl-1H-imidazol-2-yl)benzamide co-treated with FGF2 protein] results in increased expression of NAPA protein (PMID 37664457)
- [LDN 193189 co-treated with 4-(5-benzo(1,3)dioxol-5-yl-4-pyridin-2-yl-1H-imidazol-2-yl)benzamide co-treated with FGF2 protein] results in increased expression of NAV1 protein (PMID 37664457)
- [LDN 193189 co-treated with 4-(5-benzo(1,3)dioxol-5-yl-4-pyridin-2-yl-1H-imidazol-2-yl)benzamide co-treated with FGF2 protein] results in increased expression of NAXE protein (PMID 37664457)
- [LDN 193189 co-treated with 4-(5-benzo(1,3)dioxol-5-yl-4-pyridin-2-yl-1H-imidazol-2-yl)benzamide co-treated with FGF2 protein] results in increased expression of NCALD protein (PMID 37664457)
- [LDN 193189 co-treated with 4-(5-benzo(1,3)dioxol-5-yl-4-pyridin-2-yl-1H-imidazol-2-yl)benzamide co-treated with FGF2 protein] results in increased expression of NCAM1 protein (PMID 37664457)
- [LDN 193189 co-treated with 4-(5-benzo(1,3)dioxol-5-yl-4-pyridin-2-yl-1H-imidazol-2-yl)benzamide co-treated with FGF2 protein] results in increased expression of NCKAP1 protein (PMID 37664457)
- [LDN 193189 co-treated with 4-(5-benzo(1,3)dioxol-5-yl-4-pyridin-2-yl-1H-imidazol-2-yl)benzamide co-treated with FGF2 protein] results in increased expression of NCOA5 protein (PMID 37664457)
- [LDN 193189 co-treated with 4-(5-benzo(1,3)dioxol-5-yl-4-pyridin-2-yl-1H-imidazol-2-yl)benzamide co-treated with FGF2 protein] results in increased expression of NCSTN protein (PMID 37664457)
- [LDN 193189 co-treated with 4-(5-benzo(1,3)dioxol-5-yl-4-pyridin-2-yl-1H-imidazol-2-yl)benzamide co-treated with FGF2 protein] results in increased expression of NDC80 protein (PMID 37664457)
- [LDN 193189 co-treated with 4-(5-benzo(1,3)dioxol-5-yl-4-pyridin-2-yl-1H-imidazol-2-yl)benzamide co-treated with FGF2 protein] results in increased expression of NEFM protein (PMID 37664457)
- [LDN 193189 co-treated with 4-(5-benzo(1,3)dioxol-5-yl-4-pyridin-2-yl-1H-imidazol-2-yl)benzamide co-treated with FGF2 protein] results in increased expression of NEK9 protein (PMID 37664457)
- [LDN 193189 co-treated with 4-(5-benzo(1,3)dioxol-5-yl-4-pyridin-2-yl-1H-imidazol-2-yl)benzamide co-treated with FGF2 protein] results in increased expression of NELFB protein (PMID 37664457)
- [LDN 193189 co-treated with 4-(5-benzo(1,3)dioxol-5-yl-4-pyridin-2-yl-1H-imidazol-2-yl)benzamide co-treated with FGF2 protein] results in increased expression of NELFCD protein (PMID 37664457)
- [LDN 193189 co-treated with 4-(5-benzo(1,3)dioxol-5-yl-4-pyridin-2-yl-1H-imidazol-2-yl)benzamide co-treated with FGF2 protein] results in increased expression of NELFE protein (PMID 37664457)
- [LDN 193189 co-treated with 4-(5-benzo(1,3)dioxol-5-yl-4-pyridin-2-yl-1H-imidazol-2-yl)benzamide co-treated with FGF2 protein] results in increased expression of NES mRNA (PMID 37664457)
- [LDN 193189 co-treated with 4-(5-benzo(1,3)dioxol-5-yl-4-pyridin-2-yl-1H-imidazol-2-yl)benzamide co-treated with FGF2 protein] results in increased expression of NES protein (PMID 37664457)
- [LDN 193189 co-treated with 4-(5-benzo(1,3)dioxol-5-yl-4-pyridin-2-yl-1H-imidazol-2-yl)benzamide co-treated with FGF2 protein] results in increased expression of NIPSNAP1 protein (PMID 37664457)
- [LDN 193189 co-treated with 4-(5-benzo(1,3)dioxol-5-yl-4-pyridin-2-yl-1H-imidazol-2-yl)benzamide co-treated with FGF2 protein] results in increased expression of NIT2 protein (PMID 37664457)
- [LDN 193189 co-treated with 4-(5-benzo(1,3)dioxol-5-yl-4-pyridin-2-yl-1H-imidazol-2-yl)benzamide co-treated with FGF2 protein] results in increased expression of NNT protein (PMID 37664457)
- [LDN 193189 co-treated with 4-(5-benzo(1,3)dioxol-5-yl-4-pyridin-2-yl-1H-imidazol-2-yl)benzamide co-treated with FGF2 protein] results in increased expression of NONO protein (PMID 37664457)
- [LDN 193189 co-treated with 4-(5-benzo(1,3)dioxol-5-yl-4-pyridin-2-yl-1H-imidazol-2-yl)benzamide co-treated with FGF2 protein] results in increased expression of NOVA1 protein (PMID 37664457)
- [LDN 193189 co-treated with 4-(5-benzo(1,3)dioxol-5-yl-4-pyridin-2-yl-1H-imidazol-2-yl)benzamide co-treated with FGF2 protein] results in increased expression of NOVA2 protein (PMID 37664457)
- [LDN 193189 co-treated with 4-(5-benzo(1,3)dioxol-5-yl-4-pyridin-2-yl-1H-imidazol-2-yl)benzamide co-treated with FGF2 protein] results in increased expression of NPC2 protein (PMID 37664457)
- [LDN 193189 co-treated with 4-(5-benzo(1,3)dioxol-5-yl-4-pyridin-2-yl-1H-imidazol-2-yl)benzamide co-treated with FGF2 protein] results in increased expression of NRAS protein (PMID 37664457)
- [LDN 193189 co-treated with 4-(5-benzo(1,3)dioxol-5-yl-4-pyridin-2-yl-1H-imidazol-2-yl)benzamide co-treated with FGF2 protein] results in increased expression of NRBP1 protein (PMID 37664457)
- [LDN 193189 co-treated with 4-(5-benzo(1,3)dioxol-5-yl-4-pyridin-2-yl-1H-imidazol-2-yl)benzamide co-treated with FGF2 protein] results in increased expression of NSFL1C protein (PMID 37664457)
- [LDN 193189 co-treated with 4-(5-benzo(1,3)dioxol-5-yl-4-pyridin-2-yl-1H-imidazol-2-yl)benzamide co-treated with FGF2 protein] results in increased expression of NSF protein (PMID 37664457)
- [LDN 193189 co-treated with 4-(5-benzo(1,3)dioxol-5-yl-4-pyridin-2-yl-1H-imidazol-2-yl)benzamide co-treated with FGF2 protein] results in increased expression of NT5C2 protein (PMID 37664457)
- [LDN 193189 co-treated with 4-(5-benzo(1,3)dioxol-5-yl-4-pyridin-2-yl-1H-imidazol-2-yl)benzamide co-treated with FGF2 protein] results in increased expression of NUBP1 protein (PMID 37664457)
- [LDN 193189 co-treated with 4-(5-benzo(1,3)dioxol-5-yl-4-pyridin-2-yl-1H-imidazol-2-yl)benzamide co-treated with FGF2 protein] results in increased expression of NUCB1 protein (PMID 37664457)
- [LDN 193189 co-treated with 4-(5-benzo(1,3)dioxol-5-yl-4-pyridin-2-yl-1H-imidazol-2-yl)benzamide co-treated with FGF2 protein] results in increased expression of NUCKS1 protein (PMID 37664457)
- [LDN 193189 co-treated with 4-(5-benzo(1,3)dioxol-5-yl-4-pyridin-2-yl-1H-imidazol-2-yl)benzamide co-treated with FGF2 protein] results in increased expression of NUDCD2 protein (PMID 37664457)
- [LDN 193189 co-treated with 4-(5-benzo(1,3)dioxol-5-yl-4-pyridin-2-yl-1H-imidazol-2-yl)benzamide co-treated with FGF2 protein] results in increased expression of NUDT11 protein (PMID 37664457)
- [LDN 193189 co-treated with 4-(5-benzo(1,3)dioxol-5-yl-4-pyridin-2-yl-1H-imidazol-2-yl)benzamide co-treated with FGF2 protein] results in increased expression of NUMA1 protein (PMID 37664457)
- [LDN 193189 co-treated with 4-(5-benzo(1,3)dioxol-5-yl-4-pyridin-2-yl-1H-imidazol-2-yl)benzamide co-treated with FGF2 protein] results in increased expression of NUP210 protein (PMID 37664457)
- [LDN 193189 co-treated with 4-(5-benzo(1,3)dioxol-5-yl-4-pyridin-2-yl-1H-imidazol-2-yl)benzamide co-treated with FGF2 protein] results in increased expression of NUTF2 protein (PMID 37664457)
- [LDN 193189 co-treated with 4-(5-benzo(1,3)dioxol-5-yl-4-pyridin-2-yl-1H-imidazol-2-yl)benzamide co-treated with FGF2 protein] results in increased expression of NXN protein (PMID 37664457)
- [LDN 193189 co-treated with 4-(5-benzo(1,3)dioxol-5-yl-4-pyridin-2-yl-1H-imidazol-2-yl)benzamide co-treated with FGF2 protein] results in increased expression of OGA protein (PMID 37664457)
- [LDN 193189 co-treated with 4-(5-benzo(1,3)dioxol-5-yl-4-pyridin-2-yl-1H-imidazol-2-yl)benzamide co-treated with FGF2 protein] results in increased expression of OLA1 protein (PMID 37664457)
- [LDN 193189 co-treated with 4-(5-benzo(1,3)dioxol-5-yl-4-pyridin-2-yl-1H-imidazol-2-yl)benzamide co-treated with FGF2 protein] results in increased expression of OSBPL8 protein (PMID 37664457)
- [LDN 193189 co-treated with 4-(5-benzo(1,3)dioxol-5-yl-4-pyridin-2-yl-1H-imidazol-2-yl)benzamide co-treated with FGF2 protein] results in increased expression of OTUB1 protein (PMID 37664457)
- [LDN 193189 co-treated with 4-(5-benzo(1,3)dioxol-5-yl-4-pyridin-2-yl-1H-imidazol-2-yl)benzamide co-treated with FGF2 protein] results in increased expression of OXSR1 protein (PMID 37664457)
- [LDN 193189 co-treated with 4-(5-benzo(1,3)dioxol-5-yl-4-pyridin-2-yl-1H-imidazol-2-yl)benzamide co-treated with FGF2 protein] results in increased expression of P4HA1 protein (PMID 37664457)
- [LDN 193189 co-treated with 4-(5-benzo(1,3)dioxol-5-yl-4-pyridin-2-yl-1H-imidazol-2-yl)benzamide co-treated with FGF2 protein] results in increased expression of PAFAH1B1 protein (PMID 37664457)
- [LDN 193189 co-treated with 4-(5-benzo(1,3)dioxol-5-yl-4-pyridin-2-yl-1H-imidazol-2-yl)benzamide co-treated with FGF2 protein] results in increased expression of PAFAH1B2 protein (PMID 37664457)
- [LDN 193189 co-treated with 4-(5-benzo(1,3)dioxol-5-yl-4-pyridin-2-yl-1H-imidazol-2-yl)benzamide co-treated with FGF2 protein] results in increased expression of PAFAH1B3 protein (PMID 37664457)
- [LDN 193189 co-treated with 4-(5-benzo(1,3)dioxol-5-yl-4-pyridin-2-yl-1H-imidazol-2-yl)benzamide co-treated with FGF2 protein] results in increased expression of PAIP1 protein (PMID 37664457)
- [LDN 193189 co-treated with 4-(5-benzo(1,3)dioxol-5-yl-4-pyridin-2-yl-1H-imidazol-2-yl)benzamide co-treated with FGF2 protein] results in increased expression of PAK2 protein (PMID 37664457)
- [LDN 193189 co-treated with 4-(5-benzo(1,3)dioxol-5-yl-4-pyridin-2-yl-1H-imidazol-2-yl)benzamide co-treated with FGF2 protein] results in increased expression of PALLD protein (PMID 37664457)
- [LDN 193189 co-treated with 4-(5-benzo(1,3)dioxol-5-yl-4-pyridin-2-yl-1H-imidazol-2-yl)benzamide co-treated with FGF2 protein] results in increased expression of PANK4 protein (PMID 37664457)
- [LDN 193189 co-treated with 4-(5-benzo(1,3)dioxol-5-yl-4-pyridin-2-yl-1H-imidazol-2-yl)benzamide co-treated with FGF2 protein] results in increased expression of PBRM1 protein (PMID 37664457)
- [LDN 193189 co-treated with 4-(5-benzo(1,3)dioxol-5-yl-4-pyridin-2-yl-1H-imidazol-2-yl)benzamide co-treated with FGF2 protein] results in increased expression of PCCA protein (PMID 37664457)
- [LDN 193189 co-treated with 4-(5-benzo(1,3)dioxol-5-yl-4-pyridin-2-yl-1H-imidazol-2-yl)benzamide co-treated with FGF2 protein] results in increased expression of PCMT1 protein (PMID 37664457)
- [LDN 193189 co-treated with 4-(5-benzo(1,3)dioxol-5-yl-4-pyridin-2-yl-1H-imidazol-2-yl)benzamide co-treated with FGF2 protein] results in increased expression of PCNA protein (PMID 37664457)
- [LDN 193189 co-treated with 4-(5-benzo(1,3)dioxol-5-yl-4-pyridin-2-yl-1H-imidazol-2-yl)benzamide co-treated with FGF2 protein] results in increased expression of PCYOX1 protein (PMID 37664457)
- [LDN 193189 co-treated with 4-(5-benzo(1,3)dioxol-5-yl-4-pyridin-2-yl-1H-imidazol-2-yl)benzamide co-treated with FGF2 protein] results in increased expression of PDCD4 protein (PMID 37664457)
- [LDN 193189 co-treated with 4-(5-benzo(1,3)dioxol-5-yl-4-pyridin-2-yl-1H-imidazol-2-yl)benzamide co-treated with FGF2 protein] results in increased expression of PDCD5 protein (PMID 37664457)
- [LDN 193189 co-treated with 4-(5-benzo(1,3)dioxol-5-yl-4-pyridin-2-yl-1H-imidazol-2-yl)benzamide co-treated with FGF2 protein] results in increased expression of PDCD6IP protein (PMID 37664457)
- [LDN 193189 co-treated with 4-(5-benzo(1,3)dioxol-5-yl-4-pyridin-2-yl-1H-imidazol-2-yl)benzamide co-treated with FGF2 protein] results in increased expression of PDCD6 protein (PMID 37664457)
- [LDN 193189 co-treated with 4-(5-benzo(1,3)dioxol-5-yl-4-pyridin-2-yl-1H-imidazol-2-yl)benzamide co-treated with FGF2 protein] results in increased expression of PDS5A protein (PMID 37664457)
- [LDN 193189 co-treated with 4-(5-benzo(1,3)dioxol-5-yl-4-pyridin-2-yl-1H-imidazol-2-yl)benzamide co-treated with FGF2 protein] results in increased expression of PEA15 protein (PMID 37664457)
- [LDN 193189 co-treated with 4-(5-benzo(1,3)dioxol-5-yl-4-pyridin-2-yl-1H-imidazol-2-yl)benzamide co-treated with FGF2 protein] results in increased expression of PFDN1 protein (PMID 37664457)
- [LDN 193189 co-treated with 4-(5-benzo(1,3)dioxol-5-yl-4-pyridin-2-yl-1H-imidazol-2-yl)benzamide co-treated with FGF2 protein] results in increased expression of PFDN2 protein (PMID 37664457)
- [LDN 193189 co-treated with 4-(5-benzo(1,3)dioxol-5-yl-4-pyridin-2-yl-1H-imidazol-2-yl)benzamide co-treated with FGF2 protein] results in increased expression of PFDN5 protein (PMID 37664457)
- [LDN 193189 co-treated with 4-(5-benzo(1,3)dioxol-5-yl-4-pyridin-2-yl-1H-imidazol-2-yl)benzamide co-treated with FGF2 protein] results in increased expression of PFKL protein (PMID 37664457)
- [LDN 193189 co-treated with 4-(5-benzo(1,3)dioxol-5-yl-4-pyridin-2-yl-1H-imidazol-2-yl)benzamide co-treated with FGF2 protein] results in increased expression of PFKM protein (PMID 37664457)
- [LDN 193189 co-treated with 4-(5-benzo(1,3)dioxol-5-yl-4-pyridin-2-yl-1H-imidazol-2-yl)benzamide co-treated with FGF2 protein] results in increased expression of PFN2 protein (PMID 37664457)
- [LDN 193189 co-treated with 4-(5-benzo(1,3)dioxol-5-yl-4-pyridin-2-yl-1H-imidazol-2-yl)benzamide co-treated with FGF2 protein] results in increased expression of PGD protein (PMID 37664457)
- [LDN 193189 co-treated with 4-(5-benzo(1,3)dioxol-5-yl-4-pyridin-2-yl-1H-imidazol-2-yl)benzamide co-treated with FGF2 protein] results in increased expression of PGLS protein (PMID 37664457)
- [LDN 193189 co-treated with 4-(5-benzo(1,3)dioxol-5-yl-4-pyridin-2-yl-1H-imidazol-2-yl)benzamide co-treated with FGF2 protein] results in increased expression of PGM2 protein (PMID 37664457)
- [LDN 193189 co-treated with 4-(5-benzo(1,3)dioxol-5-yl-4-pyridin-2-yl-1H-imidazol-2-yl)benzamide co-treated with FGF2 protein] results in increased expression of PHF6 protein (PMID 37664457)
- [LDN 193189 co-treated with 4-(5-benzo(1,3)dioxol-5-yl-4-pyridin-2-yl-1H-imidazol-2-yl)benzamide co-treated with FGF2 protein] results in increased expression of PHPT1 protein (PMID 37664457)
- [LDN 193189 co-treated with 4-(5-benzo(1,3)dioxol-5-yl-4-pyridin-2-yl-1H-imidazol-2-yl)benzamide co-treated with FGF2 protein] results in increased expression of PITHD1 protein (PMID 37664457)
- [LDN 193189 co-treated with 4-(5-benzo(1,3)dioxol-5-yl-4-pyridin-2-yl-1H-imidazol-2-yl)benzamide co-treated with FGF2 protein] results in increased expression of PKM protein (PMID 37664457)
- [LDN 193189 co-treated with 4-(5-benzo(1,3)dioxol-5-yl-4-pyridin-2-yl-1H-imidazol-2-yl)benzamide co-treated with FGF2 protein] results in increased expression of PLBD2 protein (PMID 37664457)
- [LDN 193189 co-treated with 4-(5-benzo(1,3)dioxol-5-yl-4-pyridin-2-yl-1H-imidazol-2-yl)benzamide co-treated with FGF2 protein] results in increased expression of PLCD1 protein (PMID 37664457)
- [LDN 193189 co-treated with 4-(5-benzo(1,3)dioxol-5-yl-4-pyridin-2-yl-1H-imidazol-2-yl)benzamide co-treated with FGF2 protein] results in increased expression of PLCG1 protein (PMID 37664457)
- [LDN 193189 co-treated with 4-(5-benzo(1,3)dioxol-5-yl-4-pyridin-2-yl-1H-imidazol-2-yl)benzamide co-treated with FGF2 protein] results in increased expression of PLIN3 protein (PMID 37664457)
- [LDN 193189 co-treated with 4-(5-benzo(1,3)dioxol-5-yl-4-pyridin-2-yl-1H-imidazol-2-yl)benzamide co-treated with FGF2 protein] results in increased expression of PLPBP protein (PMID 37664457)
- [LDN 193189 co-treated with 4-(5-benzo(1,3)dioxol-5-yl-4-pyridin-2-yl-1H-imidazol-2-yl)benzamide co-treated with FGF2 protein] results in increased expression of POFUT1 protein (PMID 37664457)
- [LDN 193189 co-treated with 4-(5-benzo(1,3)dioxol-5-yl-4-pyridin-2-yl-1H-imidazol-2-yl)benzamide co-treated with FGF2 protein] results in increased expression of POLD1 protein (PMID 37664457)
- [LDN 193189 co-treated with 4-(5-benzo(1,3)dioxol-5-yl-4-pyridin-2-yl-1H-imidazol-2-yl)benzamide co-treated with FGF2 protein] results in increased expression of POLD2 protein (PMID 37664457)
- [LDN 193189 co-treated with 4-(5-benzo(1,3)dioxol-5-yl-4-pyridin-2-yl-1H-imidazol-2-yl)benzamide co-treated with FGF2 protein] results in increased expression of POLR2B protein (PMID 37664457)
- [LDN 193189 co-treated with 4-(5-benzo(1,3)dioxol-5-yl-4-pyridin-2-yl-1H-imidazol-2-yl)benzamide co-treated with FGF2 protein] results in increased expression of POR protein (PMID 37664457)
- [LDN 193189 co-treated with 4-(5-benzo(1,3)dioxol-5-yl-4-pyridin-2-yl-1H-imidazol-2-yl)benzamide co-treated with FGF2 protein] results in increased expression of PPA2 protein (PMID 37664457)
- [LDN 193189 co-treated with 4-(5-benzo(1,3)dioxol-5-yl-4-pyridin-2-yl-1H-imidazol-2-yl)benzamide co-treated with FGF2 protein] results in increased expression of PPIL1 protein (PMID 37664457)
- [LDN 193189 co-treated with 4-(5-benzo(1,3)dioxol-5-yl-4-pyridin-2-yl-1H-imidazol-2-yl)benzamide co-treated with FGF2 protein] results in increased expression of PPME1 protein (PMID 37664457)
- [LDN 193189 co-treated with 4-(5-benzo(1,3)dioxol-5-yl-4-pyridin-2-yl-1H-imidazol-2-yl)benzamide co-treated with FGF2 protein] results in increased expression of PPP1CB protein (PMID 37664457)
- [LDN 193189 co-treated with 4-(5-benzo(1,3)dioxol-5-yl-4-pyridin-2-yl-1H-imidazol-2-yl)benzamide co-treated with FGF2 protein] results in increased expression of PPP1R7 protein (PMID 37664457)
- [LDN 193189 co-treated with 4-(5-benzo(1,3)dioxol-5-yl-4-pyridin-2-yl-1H-imidazol-2-yl)benzamide co-treated with FGF2 protein] results in increased expression of PRAF2 protein (PMID 37664457)
- [LDN 193189 co-treated with 4-(5-benzo(1,3)dioxol-5-yl-4-pyridin-2-yl-1H-imidazol-2-yl)benzamide co-treated with FGF2 protein] results in increased expression of PRCP protein (PMID 37664457)
- [LDN 193189 co-treated with 4-(5-benzo(1,3)dioxol-5-yl-4-pyridin-2-yl-1H-imidazol-2-yl)benzamide co-treated with FGF2 protein] results in increased expression of PRDX2 protein (PMID 37664457)
